Organism: Clostridium perfringens ATCC 13124
Source: RegPrecise 3
Regulator type: RNA regulatory element
Size: 5 genes in 2 operons
Method: comparative genomics reconstruction; positions are relative to the first gene's start codon

Regulated operons:
- ribD-ribE-ribBA-ribH. Element: AAATTCTTCAGGGCA... at -465 (score 122.3). Genes: ribD (CPF_0546): Diaminohydroxyphosphoribosylaminopyrimidine deaminase (EC 3.5.4.26) / 5-amino-6-(5-phosphoribosylamino)uracil reductase (EC 1.1.1.193); ribE (CPF_0547): Riboflavin synthase alpha chain (EC 2.5.1.9); ribBA (CPF_0548): 3,4-dihydroxy-2-butanone 4-phosphate synthase / GTP cyclohydrolase II (EC 3.5.4.25); ribH (CPF_0549): 6,7-dimethyl-8-ribityllumazine synthase (EC 2.5.1.9).
- ribU. Element: AAAAAGTCTTCAGGG... at -244 (score 117.2). Genes: ribU (CPF_2425): Substrate-specific component RibU of riboflavin ECF transporter.

Regulon: FMN regulon
Biological process: Riboflavin biosynthesis
Effector: Flavin mononucleotide
Regulator family: RF00050
Regulog: FMN - Clostridiaceae
